ETS1: pathway-derived functional interactions
Reactome functional interaction network. Organism: Homo sapiens.

- ETS1 acts on [expression control, same reaction] TNF.
- ETS1 acts on [expression control] ABCB1, ANGPT2, ANPEP, ASXL1, ATP2A3, B3GAT3, BAG6, BCL2, BID, BIRC2, BMP4, BRCA2, CCL3, CCL7, CD4, CD53, CD7, CD79A, CD79B, CD8A, CDC5L, CDK11A, CDK12, CDK5, CDKN1A, CDKN1B, CEACAM21, CEP290, COX4I1, CRTC2, CSF2, CSNK2A1, CSNK2A2, CSNK2B, CTSB, CYP27B1, DAD1, DCAF6, DNTT, EBI3, ECE1, EGR1, EIF4G1, ENG, ERBB2, F13A1, FABP3, FEM1A, FGFBP1, FGL1, FGL2, FLT1, FOSL1, GATA1, GP6, GRPR, GSK3A, GZMB, H1-2, H1-3, H1-4, H2AC4, HIRA, HMOX1, HPGD, HPSE, IGHG3, IL13RA2, IL2, IL2RB, IL3, IL5, ITGA2B, ITGA4, ITGA5, ITGAX, ITGB3, KDR, KRT18, LCK, LIF, LTB, LTF, LYZ, MAP2K2, MAPK14, MED15, MET, MMP3, MMP7, MMP9, MPL, MSR1, NANOS3, NELL1, NUDCD1, PARP1, PAXBP1, PBX1, PDGFRB, PECAM1, PLAU, POR, POTEF, PPM1F, PRAME, PSEN1, PTHLH, PTPA, QRICH1, RNF166, RNF167, RNMT, RUNX1, SCAF1, SDF2L1, SGK1, SGPP1, SIRT2, SLC19A1, SLC26A3, SPRY2, SRSF10, SUPT5H, TBXAS1, TCEA2, TCEANC2, TFRC, TGFBR2, THAP7, THBD, TIMP1, TLR4, TMEM115, TMEM43, TNC, TNNC1, TSC2, UBE2L3, UGT8, VCAM1, VEGFA, VPS72, VWF, WAS, XPC, ZNF280B, ZNF74, ZSCAN22, ZZZ3.
- ETS1 acts on and is acted on by [activation, catalysis, expression control] MAPK1.
- ETS1 acts on and is acted on by [expression control] ETV4, TFAP2A.
- ETS1 acts on and is inhibited (-) by [activation, inhibition] ANGPT1, ANGPT4, F2, MAF, MYB.
- ETS1 is acted on by [activation, catalysis, same reaction] MAPK3.
- ETS1 is acted on by [activation] CAMK2G, IL2RG, IL4, IL4R, JAK1, JAK3.
- ETS1 is acted on by [expression control, same complex, same reaction, shared input] FOS, JUN.
- ETS1 is acted on by [expression control, same complex, shared input] SP1.
- ETS1 is acted on by [expression control, same complex] ETS2.
- ETS1 is acted on by [expression control] BRCA1, EP300, NFKB1, POU2F1, POU2F2, RARA, TP53.
- ETS1 is functionally linked, without direction, to [same complex, shared input] CEBPA, STAT6.
- ETS1 is functionally linked, without direction, to [same reaction] AGTR1, ARNT, EPAS1, FGF2, FOXO1, HRAS, SPI1.
- ETS1 is inhibited by (-) [inhibition] HOXA7.